A KEGG ortholog group

Reactions catalysed:
  Oxygen + 4 Fe2+ + 4 H+ <=> 4 Fe3+ + 2 H2O (R00078)

Pathways:
  Porphyrin metabolism (map00860)
  Hormone signaling (map04081)
  Mineral absorption (map04978)

Diseases:
  Abnormal hair, joint laxity, and developmental delay (H02824)

Functional classification:
  Enzymes > 1. Oxidoreductases > 1.16  Oxidizing metal ions > 1.16.3  With oxygen as acceptor > 1.16.3.1  ferroxidase

This ortholog is hephaestin.
KEGG ortholog K14735
Symbol: HEPH
EC: 1.16.3.1

Genes in model organisms:
  Homo sapiens (human): HEPHL1, HEPH
  Mus musculus (house mouse): Heph, Hephl1
  Rattus norvegicus (rat): Heph, Hephl1
  Danio rerio (zebrafish): hephl1b, hephl1a

Cross-references:
  GO: 0004322
  TC: 8.A.105.1.1 8.A.105.1.3

References:
  Petrak J and Vyoral D. Hephaestin--a ferroxidase of cellular iron export. Int J Biochem Cell Biol 37:1173-8 (2005) doi:10.1016/j.biocel.2004.12.007
  Chen H et al. Hephaestin is a ferroxidase that maintains partial activity in sex-linked anemia mice. Blood 103:3933-9 (2004) doi:10.1182/blood-2003-09-3139
